MNXR100573: Bicarbonate transport (Na/HCO3 2:1 cotransport)

Reaction: hydrogencarbonate [side 1] + 2 Na(+) [side 1] = hydrogencarbonate [side 2] + 2 Na(+) [side 2]
Mass and charge balanced. Transport between compartments.

The same reaction in each source database:
- BiGG HCO3_2NAt (Bicarbonate transport (Na/HCO3 2:1 cotransport)): Bicarbonate [cytosol] + 2 Sodium [cytosol] = 2 Sodium [extracellular] + Bicarbonate [extracellular]
- VMH r1538: Bicarbonate [extracellular] + 2 Sodium [extracellular] => Bicarbonate [cytosol] + 2 Sodium [cytosol]
